Complex: HDAC9a-MEF2C complex
Species: Homo sapiens
Database: CORUM
Description: HDAC9 and HDAC9a interact with and repress MEF2-mediated transcription (PMID: 11535832). HDAC9 is a class II HDAC and has several alternatively spliced isoforms. The longest of the HDAC9 isoforms contains 1,011 aa. The isoform, designated HDAC9a, is 132 aa shorter at the C terminus than HDAC9. Both HDAC9 and HDAC9a interact with MEF2C, repress MEF2-mediated transcription, and possess deacetylase activity (PMID: 11535832).
Functions: histone deacetylase activity; histone deacetylase binding; negative regulation of DNA-templated transcription
Drugs: HDAC9 and HDAC9a and are sensitive to inhibition by Trichostatin A (TSA) and suberoylanilide hydroxamic acid / vorinostat (PMID: 11535832).
Cell line: HEK293 cells
Purification: western blot; flag tag
Reference: PMID 11535832

Subunits (2):
- HDAC9 (histone deacetylase 9): Histone deacetylase 9
- MEF2C (myocyte enhancer factor 2C): Myocyte-specific enhancer factor 2C
